Reaction: CMP + 1,2-ditetradecanoyl-sn-glycerol 3-phosphate = CDP-1,2-ditetradecanoylglycerol + H2O
Not balanced or not checked.
Compounds:
- CMP (MNXM1103302; chebi:60377), C9H12N3O8P, charge -2, SMILES NC1=NC(=O)N([C@@H]2O[C@H](COP(=O)([O-])[O-])[C@@H](O)[C@H]2O)C=C1
- 1,2-ditetradecanoyl-sn-glycerol 3-phosphate (MNXM737416; seedM:cpd15522)
- CDP-1,2-ditetradecanoylglycerol (MNXM736330; seedM:cpd15423)
- H2O (WATER; mnx:WATER), H2O, charge 0, SMILES [H]O[H]

The same reaction in each source database:
- ModelSEED: H2O + CDP-1,2-ditetradecanoylglycerol = CMP + H+ + 1,2-ditetradecanoyl-sn-glycerol 3-phosphate

Names: CDP-Diacylglycerol pyrophostatase (n-C14:0); CDAPPA140; CDP-diacylglycerol diphosphatase
EC numbers: 3.6.1.26 (CDP-diacylglycerol diphosphatase)
Source identifiers: ModelSEED rxn08200
MetaNetX MNXR153147
